MNXR131220: 24-methylenesterol C-methyltransferase

Reaction: S-adenosyl-L-homocysteine + Unknown = (S)-S-adenosyl-L-methionine + 24(28)-Methylenelanosterol
Not balanced or not checked.
Compounds:
- S-adenosyl-L-homocysteine (MNXM1102167; chebi:57856), C14H20N6O5S, charge 0, SMILES NC1=NC=NC2=C1N=CN2[C@@H]1O[C@H](CSCC[C@H]([NH3+])C(=O)[O-])[C@@H](O)[C@H]1O
- Unknown (MNXM1104963; sabiorkM:7)
- (S)-S-adenosyl-L-methionine (MNXM1363766; chebi:142094), C15H23N6O5S, charge 1, SMILES C[S@@+](CC[C@H]([NH3+])C(=O)[O-])C[C@H]1O[C@@H](N2C=NC3=C2N=CN=C3N)[C@H](O)[C@@H]1O
- 24(28)-Methylenelanosterol (MNXM164172; sabiorkM:27550)
EC numbers: 2.1.1.143 (24-methylenesterol C-methyltransferase)

The same reaction in each source database:
- SABIO-RK 12315: S-Adenosyl-L-methionine + 24(28)-Methylenelanosterol = Unknown + S-Adenosyl-L-homocysteine
